Chronic inflammation activates multiple signaling cascades
PMC6556979
